tempol
Sus scrofa, Comparative Toxicogenomics Database, MeSH C001803

Interactions in context:
- tempol inhibits the reaction [Aldosterone results in increased activity of NFE2L2 protein] (PMID 24512358)
- tempol inhibits the reaction [[Hypoxanthine co-treated with XDH protein] results in increased chemical synthesis of Carbon Monoxide] (PMID 21984542)
- tempol results in decreased activity of [Hypoxanthine co-treated with XDH protein] (PMID 21984542)
